Inhibition, Wnt pathway leads to Defect of Embryogenesis
Key event relationship 1382, AOP-Wiki
Upstream event: Inhibition, Wnt pathway
Downstream event: Defect of Embryogenesis

Part of:
- Activation of c-Jun N-terminal kinase (JNK) and Forkhead box O (FOXO) and reduction of WNT pathways leading to reproductive failure: Integrated multi-OMICS approach for AOP building (AOP 210)